Organism: Aliivibrio fischeri (strain ATCC 700601 / ES114) (Vibrio fischeri)

Sub-pathway: L-isoleucine from 2-oxobutanoate
Step 2 of 4: Ketol-acid reductoisomerase (NADP(+)), gene ilvC (VF_2528), UniProt Q5E1S3, EC 1.1.1.86
  (2R)-2,3-dihydroxy-3-methylbutanoate + NADP(+) = (2S)-2-acetolactate + NADPH + H(+) [RHEA:22068]
  (2R,3R)-2,3-dihydroxy-3-methylpentanoate + NADP(+) = (S)-2-ethyl-2-hydroxy-3-oxobutanoate + NADPH + H(+) [RHEA:13493]
  Cofactors: Mg(2+)
  Evidence for the pathway: by sequence model
Step 3 of 4: Dihydroxy-acid dehydratase, gene ilvD (VF_2559), UniProt Q5E1P2, EC 4.2.1.9
  (2R)-2,3-dihydroxy-3-methylbutanoate => 3-methyl-2-oxobutanoate + H2O [RHEA:24809]
  (2R,3R)-2,3-dihydroxy-3-methylpentanoate => (S)-3-methyl-2-oxopentanoate + H2O [RHEA:27694]
  Cofactors: [2Fe-2S] cluster, Mg(2+)
  Evidence for the pathway: by sequence model

Pathway: L-isoleucine biosynthesis (amino-acid biosynthesis) in Aliivibrio fischeri (strain ATCC 700601 / ES114) (Vibrio fischeri).
